Organism: Tolumonas auensis (strain DSM 9187 / NBRC 110442 / TA 4)

Sub-pathway: L-tryptophan from chorismate
Step 2 of 5: Anthranilate phosphoribosyltransferase, gene trpD (Tola_0942), UniProt C4LC91, EC 2.4.2.18
  N-(5-phospho-beta-D-ribosyl)anthranilate + diphosphate = 5-phospho-alpha-D-ribose 1-diphosphate + anthranilate [RHEA:11768]
  Cofactors: Mg(2+)
  Function: Catalyzes the transfer of the phosphoribosyl group of 5-phosphorylribose-1-pyrophosphate (PRPP) to anthranilate to yield N-(5'-phosphoribosyl)-anthranilate (PRA).
  Evidence for the pathway: by sequence model
Step 5 of 5: Tryptophan synthase alpha chain, gene trpA (Tola_0939), UniProt C4LC88, EC 4.2.1.20
  (1S,2R)-1-C-(indol-3-yl)glycerol 3-phosphate + L-serine = D-glyceraldehyde 3-phosphate + L-tryptophan + H2O [RHEA:10532]
  Function: The alpha subunit is responsible for the aldol cleavage of indoleglycerol phosphate to indole and glyceraldehyde 3-phosphate.
  Evidence for the pathway: by sequence model
Step 5 of 5: Tryptophan synthase beta chain, gene trpB (Tola_0940), UniProt C4LC89, EC 4.2.1.20
  (1S,2R)-1-C-(indol-3-yl)glycerol 3-phosphate + L-serine = D-glyceraldehyde 3-phosphate + L-tryptophan + H2O [RHEA:10532]
  Cofactors: pyridoxal 5'-phosphate
  Evidence for the pathway: by sequence model

Pathway: L-tryptophan biosynthesis (amino-acid biosynthesis) in Tolumonas auensis (strain DSM 9187 / NBRC 110442 / TA 4).
